L-cysteine biosynthesis in Thermococcus kodakarensis (strain ATCC BAA-918 / JCM 12380 / KOD1) (Pyrococcus kodakaraensis (strain KOD1))

Class: Amino-acid biosynthesis

Sub-pathway: L-cysteine from L-serine
Step 1 of 2: ADP-dependent L-serine kinase SerK, gene serK (TK0378), UniProt Q5JD03, EC 2.7.1.226
  L-serine + ADP = O-phospho-L-serine + AMP + H(+) [RHEA:59176] PMID:27857065, PMID:28358477
  Cofactors: Mg(2+)
  Function: Free serine kinase that uses ADP to phosphorylate L-serine to yield O-phospho-L-serine and AMP.
  Evidence for the pathway: experimental (PMID:27857065)
